Organism: Komagataella phaffii GS115
Source: YEASTRACT+
Targets: 70 genes: 1 with DNA binding evidence, 70 with expression evidence, 1 with both
Sign: positive means that the factor raises the gene's expression

EMSA (direct evidence; PMID 22888024). Strain Pichia pastoris GS115. Genes bound (1):
PAS_chr4_0821

Microarray: WT vs TF deletion mutant (indirect evidence; PMID 21948049). Strain Pichia pastoris GS115. Condition: YNB + methanol. Genes regulated, sign not stated (8):
PAS_chr1-3_0290, PAS_chr1-3_0052, PAS_chr1-3_0247, PAS_FragB_0003, PAS_FragB_0023, PAS_chr2-1_0010, PAS_chr2-1_0019, PAS_chr3_0030

Northern blot WT vs TF deletion mutant (indirect evidence; PMID 21948049). Strain Pichia pastoris GS115. Condition: SM medium without biotin. Genes regulated, sign not stated (5):
PAS_chr1-3_0121, PAS_FragB_0061, PAS_chr2-2_0333, PAS_chr3_0932, PAS_chr4_0043

Northern blot WT vs TF deletion mutant (indirect evidence; PMID 21948049). Strain Pichia pastoris GS115. Condition: SM medium+Biotin+phenylacetic acid. Genes regulated, sign not stated (1):
PAS_FragB_0061

RT-PCR WT vs TF deletion mutant (indirect evidence; PMID 22888024). Strain Pichia pastoris GS115. Condition: YPM (methanol). Genes negatively regulated (2):
PAS_chr3_0834, PAS_chr3_0932

RT-PCR - wt vs TF overexpression (indirect evidence; PMID 22888024). Strain Pichia pastoris GS115. Condition: YPM (methanol). Genes negatively regulated (1):
PAS_chr3_0834

RT-PCR WT vs TF deletion mutant (indirect evidence; PMID 22888024). Strain Pichia pastoris GS115. Condition: YPM (methanol). Genes regulated, sign not stated (1):
PAS_chr4_0821

RT-PCR - wt vs TF overexpression (indirect evidence; PMID 22888024). Strain Pichia pastoris GS115. Condition: YPM (methanol). Genes regulated, sign not stated (1):
PAS_chr4_0821

Microarray: WT vs TF deletion mutant (indirect evidence; PMID 21948049). Strain Pichia pastoris GS115. Condition: SM medium without biotin. Genes regulated, sign not stated (60):
PAS_chr1-3_0011, PAS_chr1-3_0016, PAS_chr1-3_0018, PAS_chr1-3_0020, PAS_chr1-3_0061, PAS_chr1-3_0068, PAS_chr1-3_0121, PAS_chr1-3_0213, PAS_chr1-3_0215, PAS_chr1-1_0041, PAS_chr1-1_0085, PAS_chr1-1_0108, PAS_chr1-1_0479, PAS_chr1-1_0418, PAS_chr1-4_0081, PAS_chr1-4_0167, PAS_chr1-4_0327, PAS_chr1-4_0516, PAS_c121_0017, PAS_FragB_0061, PAS_chr2-1_0103, PAS_chr2-1_0177, PAS_chr2-1_0263, PAS_chr2-1_0312, PAS_chr2-1_0827,
PAS_chr2-1_0372, PAS_chr2-1_0403, PAS_chr2-1_0420, PAS_chr2-2_0333, PAS_chr2-2_0489, PAS_chr2-2_0279, PAS_chr2-2_0255, PAS_chr2-2_0113, PAS_chr2-2_0009, PAS_chr3_0028, PAS_chr3_0032, PAS_chr3_0095, PAS_chr3_0516, PAS_chr3_0591, PAS_chr3_0597, PAS_chr3_0662, PAS_chr3_0826, PAS_chr3_0864, PAS_chr3_0932, PAS_chr3_1063, PAS_c131_0020, PAS_chr4_0043, PAS_chr4_0064, PAS_chr4_0079, PAS_chr4_0307,
PAS_chr4_0360, PAS_chr4_0363, PAS_chr4_0951, PAS_chr4_0377, PAS_chr4_0384, PAS_chr4_0556, PAS_chr4_0620, PAS_chr4_0743, PAS_chr4_0878, PAS_chr4_1001

Regulon: PAS_chr3_0554 regulon
Systematic name: PAS_chr3_0554
Product: uncharacterized protein
